# AKT1 (AKT serine/threonine kinase 1) (part 6 of 7)

Organism: Homo sapiens
Source: CollecTRI2
Regulator class: candidate transcription cofactor
Content: signed links from curated resources and from text mining of abstracts (ExTRI2); counts in brackets are statements of an increase or a decrease

Repressed targets, continued:
- F3: ExTRI2 (8 up, 13 down); PMID 15242552, 18322234, 31200255, 22771387, 28547925, 26517864, 25881103, 20185792 and 12 more
- TRIM63: ExTRI2 (12 up, 21 down); PMID 17131360, 36652767, 15550386, 15931008, 35704697, 15809529, 16949134, 20397318 and 34 more
- RALBP1: ExTRI2 (1 up, 1 down); PMID 16966426, 26067553
- MEF2D: ExTRI2 (3 up, 4 down); PMID 28807675, 27245668, 27499645, 27277280, 30072894, 25400071, 32710729
- MAP3K11: ExTRI2 (4 up, 6 down); PMID 12458207, 12376551, 16831194, 20145118, 12024021, 15857405, 30810622, 26152725 and 3 more
- MECP2: ExTRI2; PMID 30012595
- SLC29A1: ExTRI2; PMID 37324940
- LAMP3: ExTRI2; PMID 31594217
- BID: ExTRI2 (1 up, 8 down); PMID 21427355, 18317451, 20661217, 16449679, 31540423, 26190261, 11278284, 21936689
- LTF: ExTRI2; PMID 23479198
- TGFBR3: ExTRI2; PMID 11773597
- ABCG1: ExTRI2; PMID 28791414, 22503545
- NR1I2: ExTRI2; PMID 31005591
- GRPR: ExTRI2; PMID 30144073
- BECN1 (beclin 1): ExTRI2 (9 up, 22 down); PMID 23112296, 31128157, 34023434, 30632514, 36532858, 36206994, 24966188, 30228064 and 30 more
- PTP4A3: ExTRI2 (1 up, 1 down); PMID 27328425, 32024182
- EMSY: ExTRI2; PMID 23117821
- KLF12 (KLF transcription factor 12): ExTRI2; PMID 30109142
- MT1L: ExTRI2; PMID 17363595
- SRSF1: ExTRI2; PMID 22859706
- TCAP: ExTRI2; PMID 32055277
- KCP: ExTRI2 (1 up, 1 down); PMID 38067580
- PPM1D: ExTRI2; PMID 25154814, 19058874
- BCL2L11: ExTRI2 (26 up, 73 down); PMID 16495456, 26859195, 28890329, 17108112, 19174539, 31931009, 35257265, 20139898 and 102 more
- INSIG2: ExTRI2 (1 up, 1 down); PMID 21723501, 33842305
- CAPN1: ExTRI2; PMID 24244891
- EGR2: ExTRI2 (2 up, 4 down); PMID 23505039, 19049978, 20696161, 28880149, 18209054, 30481294, 27098694
- INA: ExTRI2; PMID 36274100
- HNF4G: ExTRI2; PMID 34158627, 29719587
- MS4A1: ExTRI2 (0 up, 2 down); PMID 25517315, 29721381
- PHLPP1: ExTRI2 (4 up, 8 down); PMID 21454620, 20089132, 24945731, 29749704, 31863623, 15808505, 27248326, 32587773 and 4 more
- SST (somatostatin): ExTRI2; PMID 16828967
- PCK2: ExTRI2 (3 up, 3 down); PMID 35124182, 27363333, 17962341, 25045057, 33432947, 26201094, 31228551
- RGS10: ExTRI2; PMID 34737809
- MBTPS1: ExTRI2; PMID 32402408
- OPRK1: ExTRI2 (0 up, 3 down); PMID 35305679, 37370190
- PDK4: ExTRI2 (1 up, 6 down); PMID 22911820, 15047604, 20181797, 24083546, 19264873, 23130316, 31247000, 17652214 and 1 more
- MAOA: ExTRI2 (2 up, 1 down); PMID 21775495, 19539632
- SELE: ExTRI2 (5 up, 4 down); PMID 14511654, 9317150, 16501492, 14630701, 37414198, 20079823, 24133580, 25541286 and 1 more
- PLAGL1: ExTRI2; PMID 28260048
- MAP2K4 (mitogen-activated protein kinase kinase 4): ExTRI2 (3 up, 6 down); PMID 11707464, 22439844, 16000309, 36163195, 9890951, 11107164
- TKT: ExTRI2 (2 up, 1 down); PMID 24981175, 37988232, 23846408
- LINC00460: ExTRI2; PMID 31364108
- CD68: ExTRI2; PMID 17272774
- NPHS1: ExTRI2 (1 up, 3 down); PMID 31638199, 25736988, 17239861, 15843472
- MIAT: ExTRI2; PMID 30614798
- CCNE2: ExTRI2; PMID 36130926
- USP46: ExTRI2; PMID 33029497
- RAP1B: ExTRI2; PMID 27712585
- HDAC5 (histone deacetylase 5): ExTRI2 (1 up, 1 down); PMID 33414476
- TRAF6 (TNF receptor associated factor 6): ExTRI2 (0 up, 2 down); PMID 23896866
- CDKN2B: ExTRI2 (2 up, 7 down); PMID 26315674, 31395500, 34667276, 17873901, 37490341, 28729699, 31118799, 31197106 and 1 more
- PHLDA1: ExTRI2 (1 up, 1 down); PMID 29490281, 11773597
- MIR30D: ExTRI2; PMID 23416459, 27571925
- MXI1: ExTRI2; PMID 17452451
- CIRBP (cold inducible RNA binding protein): ExTRI2 (1 up, 1 down); PMID 30909542, 35226160
- FLT3: ExTRI2 (1 up, 1 down); PMID 23940660, 27074558, 36691065
- MADCAM1: ExTRI2; PMID 15483224, 26124182
- SGK2: ExTRI2; PMID 36751987
- GADD45A: ExTRI2 (5 up, 8 down); PMID 3919617, 21835778, 23114628, 31898443, 27551507, 18413758, 34204873, 21752881 and 6 more
- HNRNPM: ExTRI2; PMID 35966311
- FOXA2: ExTRI2 (3 up, 7 down); PMID 21982711, 36289750, 34822557, 30338211, 36895965, 24425880, 33239104, 14500912 and 5 more
- INPP5F: ExTRI2; PMID 31281447
- CYP7B1: ExTRI2 (3 up, 1 down); PMID 18790053
- STK3: ExTRI2 (0 up, 2 down); PMID 20231902, 37490513, 27618557, 25109963, 20086174
- TLR9: ExTRI2; PMID 22508063
- DAPK3 (death associated protein kinase 3): ExTRI2; PMID 27126362
- CST6: ExTRI2; PMID 19074894
- FAS: ExTRI2 (7 up, 6 down); PMID 11733515, 23065756, 12731064, 16709838, 23580232, 18022396, 26392551, 19252981 and 9 more
- HNRNPL: ExTRI2; PMID 28600288, 30746871
- CELF2: ExTRI2 (0 up, 4 down); PMID 32271415, 33576342, 35972577
- YWHAQ: ExTRI2 (1 up, 1 down); PMID 32841581, 32350346
- NKX3-1: ExTRI2; PMID 36963524
- RBFOX3 (RNA binding fox-1 homolog 3): ExTRI2; PMID 32771670
- SIRT6: ExTRI2 (1 up, 2 down); PMID 31149050, 25320180, 28130175, 25074979
- TRIB2: ExTRI2; PMID 28276427
- NR1H4: ExTRI2; PMID 36460296
- PCGF2: ExTRI2; PMID 33664452, 20697353
- PGR: ExTRI2 (3 up, 9 down); PMID 12554765, 21205080, 27641443, 24064688, 16467118, 17006756, 17138652, 25283550 and 1 more
- TP73: ExTRI2 (1 up, 2 down); PMID 35116552, 12695646, 33046997, 30631149, 25907958
- TLR4 (toll like receptor 4): ExTRI2 (14 up, 18 down); PMID 22424098, 22039371, 18336909, 15818670, 25115727, 31068207, 28302458, 21756853 and 19 more
- GPX1: ExTRI2 (1 up, 1 down); PMID 27176043, 32651311
- SOX4 (SRY-box transcription factor 4): ExTRI2 (2 up, 2 down); PMID 37377113, 32369230, 26701805, 29760954, 29072699
- C5 (complement C5): ExTRI2; PMID 34722891
- SIRT4: ExTRI2; PMID 36228369
- FZR1: ExTRI2; PMID 28893350
- KLF6: ExTRI2 (1 up, 1 down); PMID 32733026, 22859706, 18471523
- LPA: ExTRI2 (0 up, 3 down); PMID 27298021
- MIR608: ExTRI2 (0 up, 2 down); PMID 31284378
- EPCAM: ExTRI2; PMID 37716656, 31815041, 24076216
- EDN1 (endothelin 1): ExTRI2 (4 up, 8 down); PMID 22936708, 23625292, 19887561, 26539823, 34912580, 30237409, 30466619, 32776829 and 4 more
- CX3CR1: ExTRI2 (2 up, 3 down); PMID 17963723, 24788416, 34138470, 12729461
- PAGR1: ExTRI2 (0 up, 2 down); PMID 18948082
- TXNRD1: ExTRI2 (1 up, 2 down); PMID 25683399, 36319631, 32021440
- BRAF: ExTRI2 (0 up, 8 down); PMID 10869359, 21118718, 15263001, 23701950, 34122635, 11410590
- SDCBP: ExTRI2 (0 up, 2 down); PMID 20233453
- TSC2: ExTRI2 (15 up, 23 down); PMID 15790591, 12150915, 18025810, 15192448, 12364343, 19593385, 23810968, 26738854 and 44 more
- ANGPT2: ExTRI2 (5 up, 6 down); PMID 17308086, 25483829, 17030814, 16447257, 31838054, 22289349, 34794219, 24235146 and 1 more
- RAB27B: ExTRI2; PMID 28977851
- AP2B1: ExTRI2; PMID 28617535
- ATP7A: ExTRI2 (1 up, 1 down); PMID 29301787
- PODXL: ExTRI2; PMID 25736988
- CPT1A: ExTRI2 (0 up, 2 down); PMID 17030509, 33755174
- MIR96: ExTRI2; PMID 27012708
- BBC3 (BCL2 binding component 3): ExTRI2 (28 up, 40 down); PMID 3919617, 21835778, 25893985, 19966853, 23787999, 28890329, 16801400, 23056511 and 40 more
- OSBPL11: ExTRI2 (1 up, 1 down); PMID 35012554
- CDKN1A: ExTRI2 (65 up, 90 down); PMID 12138399, 22606274, 12642873, 11546775, 30911957, 12851486, 27307158, 23662554 and 164 more
- PEBP1 (phosphatidylethanolamine binding protein 1): ExTRI2 (0 up, 2 down); PMID 27899290, 22973961
- FOXP3: ExTRI2 (8 up, 20 down); PMID 18509048, 31074049, 18283119, 33723215, 23359506, 35860248, 37314412, 32073894 and 22 more
- ANXA8: ExTRI2; PMID 19376120
- ACP5: ExTRI2 (0 up, 2 down); PMID 35702106, 20346376
- TMEM98 (transmembrane protein 98): ExTRI2; PMID 37937323
- MIR331: ExTRI2 (1 up, 1 down); PMID 28192748
- PIAS2: ExTRI2; PMID 17006541
- SPRY1: ExTRI2 (1 up, 1 down); PMID 29316313, 26146959, 33686796
- MIR193B: ExTRI2; PMID 32596290
- MECOM (MDS1 and EVI1 complex locus): ExTRI2; PMID 32047548
- RECK: ExTRI2 (0 up, 4 down); PMID 31270250, 19197139, 31349748
- LGMN: ExTRI2 (0 up, 3 down); PMID 30135302, 36464174
- MIR145: ExTRI2 (1 up, 6 down); PMID 22495929, 29630879, 31219744, 24535036, 19202062, 30989723
- TNFSF10: ExTRI2 (7 up, 11 down); PMID 35265081, 12140294, 35726345, 22159760, 21179458, 29572378, 33900313, 17283156 and 8 more
- CR1: ExTRI2 (1 up, 1 down); PMID 33579360
- BMP4: ExTRI2 (1 up, 1 down); PMID 23333577, 25490386
- PECAM1: ExTRI2 (1 up, 1 down); PMID 17909223, 17928113, 23791876, 29856135
- PRKAB1: ExTRI2 (1 up, 3 down); PMID 27796683, 23623684, 21042744, 28526426
- PDGFRB: ExTRI2 (2 up, 2 down); PMID 17290308, 26569132, 14561707, 31866765, 21824387, 23950591
- HDAC4: ExTRI2; PMID 31320633, 28234968
- CYP7A1: ExTRI2 (0 up, 2 down); PMID 28754826, 21817852, 19956992
- MYLK3 (myosin light chain kinase 3): ExTRI2; PMID 21487391, 26212012
- ADRB3: ExTRI2 (0 up, 2 down); PMID 29579398
- NLRC4: ExTRI2 (0 up, 2 down); PMID 35805144, 30103648
- TYRP1: ExTRI2 (1 up, 3 down); PMID 21972008, 26524968, 27000529, 21816215, 24346861, 22536778
- APOA1: ExTRI2; PMID 28580927
- MRGPRF: ExTRI2; PMID 19864499
- PAEP: ExTRI2; PMID 30535430
- TRIM27: ExTRI2 (1 up, 3 down); PMID 33854173, 36775373, 30648253
- CD2AP: ExTRI2 (0 up, 2 down); PMID 24846128, 38090111, 32764959
- PPP1R12A: ExTRI2 (1 up, 1 down); PMID 19052261
- TPM2: ExTRI2; PMID 22965424
- BACE1: ExTRI2 (3 up, 8 down); PMID 27372924, 21095213, 20821260, 36155520, 28659580, 35665898, 26293123, 32556702 and 1 more
- SLC22A12: ExTRI2; PMID 35687986
- DDX5: ExTRI2; PMID 36044855, 36271146
- DNAJB6: ExTRI2 (0 up, 2 down); PMID 37584547
- HSD11B1 (hydroxysteroid 11-beta dehydrogenase 1): ExTRI2; PMID 33260645
- NME1: ExTRI2; PMID 18949358, 17327034, 19287985
- KDM5B: ExTRI2 (1 up, 1 down); PMID 30446585
- MFSD2A: ExTRI2 (0 up, 2 down); PMID 34233198
- PCAT18: ExTRI2; PMID 31853187
- DRG1: ExTRI2; PMID 15520163
- VMP1 (vacuole membrane protein 1): ExTRI2 (1 up, 2 down); PMID 22535956, 33318473
- SYT1: ExTRI2 (0 up, 2 down); PMID 20233453
- ADIPOR1 (adiponectin receptor 1): ExTRI2 (1 up, 3 down); PMID 22012952, 35351872, 27150834
- CIDEA: ExTRI2; PMID 21636835, 24415347
- DCTN6: ExTRI2 (21 up, 72 down); PMID 24426773, 22139837, 21893017, 23321124, 24213576, 12244301, 19883628, 15572689 and 109 more
- FGF19: ExTRI2; PMID 32639145, 33491544
- ASCL2: ExTRI2 (0 up, 2 down); PMID 23071113, 25866254
- YWHAH: ExTRI2; PMID 28666999
- NGFR (nerve growth factor receptor): ExTRI2 (1 up, 1 down); PMID 35117449, 29033189, 34790379
- IL12B: ExTRI2 (7 up, 7 down); PMID 26062743, 27612658, 12847238, 16367946, 26528819, 34509754, 19186178, 29858268 and 4 more
- GABARAPL1 (GABA type A receptor associated protein like 1): ExTRI2 (0 up, 3 down); PMID 27966458, 38010098, 31608069
- MMP10: ExTRI2 (2 up, 1 down); PMID 31166625, 24122885, 31789389
- APOBEC3G: ExTRI2; PMID 35259395
- CDKN2A: ExTRI2 (3 up, 6 down); PMID 28425986, 37490341, 24274936, 23276696, 31885790, 27702388, 37174126, 17873901 and 1 more
- ALAS1: ExTRI2; PMID 22070747
- SMPD3: ExTRI2; PMID 24505141
- PLA2G4C: ExTRI2; PMID 21600875
- CLDN12: ExTRI2; PMID 35580275, 31006666
- CD55: ExTRI2 (3 up, 3 down); PMID 24599886, 35474595, 35748215
- DIO1: ExTRI2; PMID 36585857
- RPSA: ExTRI2; PMID 33238540
- PAWR: ExTRI2 (1 up, 9 down); PMID 26913603, 21555373, 29330285, 20186924, 24144893, 30186877
- LNPK: ExTRI2 (0 up, 3 down); PMID 19639604
- IRS4: ExTRI2; PMID 38214343
- HTRA2: ExTRI2 (1 up, 2 down); PMID 17311912, 21486948, 27825081
- MX1: ExTRI2 (1 up, 1 down); PMID 20309637
- EGR3: ExTRI2 (0 up, 2 down); PMID 18209054
- GDF2: ExTRI2; PMID 35957509
- RALB: ExTRI2; PMID 33290747
- PRDX3: ExTRI2; PMID 29876982
- MIR1246: ExTRI2 (1 up, 1 down); PMID 25789080
- MYT1: ExTRI2; PMID 21714029
- EGLN1: ExTRI2; PMID 20574527
- CTSK: ExTRI2 (2 up, 2 down); PMID 32008052, 35702106, 20346376, 38012303
- PMAIP1: ExTRI2 (3 up, 6 down); PMID 33982799, 24457957, 31367332, 36924905, 22351695, 22311672, 34123711, 17971907 and 1 more
- TNFAIP1: ExTRI2; PMID 37302538
- TNFRSF10B: ExTRI2 (4 up, 10 down); PMID 21179458, 22707197, 30870485, 16023111, 34237907, 25927855, 32591457, 19376776 and 6 more
- PSMB8: ExTRI2 (1 up, 1 down); PMID 31313223, 34406990
- HNF4A: ExTRI2 (2 up, 3 down); PMID 27298021, 25965823, 25355887, 16945989, 15537647
- RAB10: ExTRI2; PMID 25103239, 28602209
- LIPE (lipase E, hormone sensitive type): ExTRI2; PMID 23576171, 20733001, 18288506
- FOXE1: ExTRI2; PMID 36585857
- CASP3: ExTRI2 (33 up, 63 down); PMID 35461334, 30728888, 35110471, 24030155, 25535479, 35798352, 16941697, 30485163 and 103 more
- RAF1: ExTRI2 (2 up, 9 down); PMID 10712905, 23760490, 38205317, 19263515, 12087097, 24625973, 12750378, 22487193 and 7 more
- RPS6KA2: ExTRI2 (1 up, 1 down); PMID 18640270, 23757022
- THBS4: ExTRI2 (0 up, 2 down); PMID 30355943, 30952646
- AMH (anti-Mullerian hormone): ExTRI2 (2 up, 1 down); PMID 20951798, 30060157
- MIR584: ExTRI2; PMID 36333342
- HOXA9: ExTRI2; PMID 35111226, 27880728
- CBL: ExTRI2; PMID 23586039, 21837364
- RGS2: ExTRI2; PMID 33562475
- CD34: ExTRI2 (1 up, 1 down); PMID 17928113, 16322309
- PDCD4: ExTRI2 (1 up, 21 down); PMID 18549351, 16357133, 34359600, 25316501, 31233196, 35795053, 17259349, 33052635 and 17 more
- BTG2: ExTRI2 (0 up, 7 down); PMID 33334784, 35962953, 29239139, 34217312, 37415745
- HIP1: ExTRI2; PMID 37994157
- NCOR1: ExTRI2; PMID 23940660
- KRAS: ExTRI2 (4 up, 4 down); PMID 24386508, 32571022, 30226269, 24802662, 25905463, 26461287, 24215674, 26460262 and 2 more
- ADRA2A: ExTRI2 (0 up, 2 down); PMID 36909368
- MIR223: ExTRI2 (1 up, 1 down); PMID 28507201, 31108094, 31210320
- FANCA: ExTRI2; PMID 11855836
- PHF19: ExTRI2 (1 up, 1 down); PMID 22487681, 31089138
- PANK4: ExTRI2; PMID 35929751
- GNAQ: ExTRI2 (0 up, 2 down); PMID 34655285, 18948082
- OVOL1: ExTRI2; PMID 31152465
- AGRP: ExTRI2 (2 up, 2 down); PMID 28479249, 19332486, 30865888, 16783365
- FAF1: ExTRI2; PMID 34464509
- NFATC2: ExTRI2; PMID 18171481
- NR4A1: ExTRI2 (2 up, 8 down); PMID 11438550, 36192599, 16835233, 11274386, 16434970, 25581517, 24988111, 37230200
- CDKN1B (cyclin dependent kinase inhibitor 1B): ExTRI2, SIGNOR (34 up, 97 down); PMID 18423396, 25349217, 15588951, 16740772, 22606274, 15374880, 25649549, 16425184 and 127 more
- TJP3: ExTRI2 (0 up, 2 down); PMID 36921706
- KLF10: ExTRI2; PMID 28796257
- SERTAD1: ExTRI2 (0 up, 2 down); PMID 27035851, 26334958
- S100G: ExTRI2; PMID 22020319
- DAB2IP (DAB2 interacting protein): ExTRI2 (0 up, 2 down); PMID 24912918, 27036023
- TUSC3: ExTRI2 (0 up, 2 down); PMID 36274132, 35137520
- MXD1: ExTRI2 (0 up, 2 down); PMID 23437333, 19526459
- DHX9: ExTRI2 (1 up, 1 down); PMID 37550275, 34512155
- FSD1: ExTRI2 (1 up, 1 down); PMID 22362515
- KLF15: ExTRI2 (1 up, 2 down); PMID 33687156, 29118722, 34045661
- LYVE1: ExTRI2; PMID 16474850
- PYGL: ExTRI2 (0 up, 2 down); PMID 28189721
- TRA2B (transformer 2 beta homolog): ExTRI2; PMID 29161765
- TRPM7: ExTRI2 (1 up, 3 down); PMID 34285910, 32147957, 26028116
- SMURF2: ExTRI2 (2 up, 4 down); PMID 35538534, 15862290, 29174387, 31409643, 24961731
- MYH14: ExTRI2; PMID 25342560
- MIR23A: ExTRI2 (1 up, 1 down); PMID 29858268, 27509223
- TAC1: ExTRI2 (1 up, 1 down); PMID 31632551, 17409218
- GTF2IRD1 (GTF2I repeat domain containing 1): ExTRI2; PMID 22274952
- CTNNBIP1: ExTRI2 (1 up, 1 down); PMID 28939743
- GSR: ExTRI2 (1 up, 1 down); PMID 35875130, 22417554, 25541286
- CTBP1: ExTRI2 (1 up, 1 down); PMID 20361981
- NUDT1: ExTRI2; PMID 35228122
- CACNA1C: ExTRI2 (2 up, 2 down); PMID 27376484, 29126879, 27486162, 21753738
- PIK3CD: ExTRI2 (1 up, 1 down); PMID 19236051, 24098737, 26267321
- TCF3: ExTRI2; PMID 25631773
- PLD2: ExTRI2; PMID 21444720
- KEAP1: ExTRI2 (0 up, 3 down); PMID 26657794, 34942528, 34162680
- MEG3: ExTRI2; PMID 32057180
- INHA: ExTRI2; PMID 27328024
- KAT2A: ExTRI2 (0 up, 3 down); PMID 35182065
- DSG2 (desmoglein 2): ExTRI2 (0 up, 2 down); PMID 26033689, 16820949, 35392784
- FTO: ExTRI2 (1 up, 1 down); PMID 22222214, 32522250
- NUP62: ExTRI2 (5 up, 6 down); PMID 37007013, 36853430, 33834692, 31325628, 36232743, 34368122, 23794287, 29524411 and 6 more
- SLC5A8: ExTRI2; PMID 36585857
- BCAP31: ExTRI2 (0 up, 2 down); PMID 22491257
- CFTR: ExTRI2 (3 up, 3 down); PMID 23766562, 28825630, 32630830, 28794469
- HDAC8: ExTRI2 (1 up, 2 down); PMID 28232663
- CFL1: ExTRI2 (3 up, 3 down); PMID 17599831, 36364935, 26681550, 15719172, 31468584, 35782955, 20067919, 27488058
- PSEN1 (presenilin 1): ExTRI2 (0 up, 5 down); PMID 27372924, 32668971, 35745273, 20696212
- RNH1: ExTRI2; PMID 25193113
- PDE5A: ExTRI2 (1 up, 1 down); PMID 24977346, 26709517
- TPT1: ExTRI2 (1 up, 1 down); PMID 25936523, 24359616, 34675258
- PNPLA2: ExTRI2 (0 up, 2 down); PMID 24144755, 20509000
- LHPP: ExTRI2 (0 up, 2 down); PMID 34926462, 36963524, 36376892
- NRG1: ExTRI2; PMID 23071612, 22771711
- SELL: ExTRI2 (1 up, 2 down); PMID 22814108, 33229443, 25973715, 32504246
- TCF4: ExTRI2 (1 up, 2 down); PMID 19190323, 31527310
- CDKN1C: ExTRI2 (2 up, 7 down); PMID 37212524, 23421998, 26872540, 19158303, 22394561, 23470457, 26211463
- APELA: ExTRI2; PMID 31546152
- TMPRSS2: ExTRI2 (0 up, 3 down); PMID 35277472, 25220373
- MIR10A: ExTRI2; PMID 31829310
- OGFRP1 (opioid growth factor receptor pseudogene 1): ExTRI2 (0 up, 2 down); PMID 30536541, 29997441
- BTG1: ExTRI2; PMID 30835506
- TGFBR2: ExTRI2 (4 up, 2 down); PMID 12794834, 28662101, 28602980, 33283357
- IL27: ExTRI2 (0 up, 3 down); PMID 25149466, 22491257
- LGALS4: ExTRI2; PMID 10702299
- PSMD11: ExTRI2; PMID 33212147
- MGAT3 (beta-1,4-mannosyl-glycoprotein 4-beta-N-acetylglucosaminyltransferase): ExTRI2 (0 up, 2 down); PMID 29223528
- TIPRL: ExTRI2; PMID 28232663
- DDX3X: ExTRI2 (3 up, 3 down); PMID 24180280, 34485148, 32626994, 33589748
- CAT: ExTRI2 (13 up, 16 down); PMID 17186497, 24630930, 33513620, 24812624, 26117330, 31940823, 27470586, 33960707 and 20 more
- MAP3K5: ExTRI2 (3 up, 19 down); PMID 32121597, 11154276, 21712532, 34831394, 19748889, 20358250, 16762504, 25116390 and 12 more
- MIR200B: ExTRI2 (0 up, 2 down); PMID 25301739
- SFN: ExTRI2; PMID 29226323
- FOXO1 (forkhead box O1): ExTRI2 (74 up, 121 down); PMID 19356694, 10358014, 30728888, 23843462, 16423457, 15790591, 22139837, 25627686 and 298 more
- PRKAA2: ExTRI2 (3 up, 11 down); PMID 26193886, 16027121, 16428351, 18089792, 21262957, 26373430, 24496445, 37463638 and 8 more
- SRRM4: ExTRI2; PMID 23928058
- TRADD: ExTRI2; PMID 12446787
- VPS4B: ExTRI2 (1 up, 1 down); PMID 37154262
- ST6GALNAC2: ExTRI2 (1 up, 1 down); PMID 28767179
- HMGCR: ExTRI2; PMID 29934523, 26208883, 29678744
- PRR11: ExTRI2 (1 up, 1 down); PMID 30165366, 33439746
- IGKV2-29: ExTRI2; PMID 19372579
- FGF23: ExTRI2 (1 up, 2 down); PMID 33299044, 29760049, 26527066
- POPDC1: ExTRI2; PMID 26101705
- TIPE2: ExTRI2 (1 up, 1 down); PMID 22904303, 30157801
- MAPK8IP1 (mitogen-activated protein kinase 8 interacting protein 1): ExTRI2; PMID 11107164
- SLC5A5: ExTRI2 (3 up, 15 down); PMID 19351850, 26872612, 24353283, 18762555, 30323976, 26472731, 34323243, 25789747 and 7 more
- OXGR1: ExTRI2 (1 up, 1 down); PMID 30520130
- BAX: ExTRI2 (41 up, 77 down); PMID 17725107, 24375547, 30015844, 25128810, 26117016, 35466883, 35110471, 25212570 and 147 more
- PTPN22: ExTRI2; PMID 19377290
- ANXA3: ExTRI2 (4 up, 4 down); PMID 31599426, 36853430, 34023434, 29693276, 24966188, 37832795, 34289164, 30228064 and 3 more
- MAPK14: ExTRI2 (14 up, 15 down); PMID 22829165, 24375172, 12972603, 32191530, 20816796, 19139116, 31886717, 21841492 and 18 more
- CISH: ExTRI2 (0 up, 2 down); PMID 37964351
- FBP1: ExTRI2 (1 up, 1 down); PMID 36237339, 36646159, 26901106
- AZGP1: ExTRI2; PMID 27993894
- FHIT: ExTRI2 (0 up, 3 down); PMID 21743838
- BIRC8: ExTRI2; PMID 38130932
- SLC6A4: ExTRI2 (4 up, 2 down); PMID 27743931, 25761794
- CDK11B: ExTRI2; PMID 23703121
- SORBS3: ExTRI2; PMID 37038184
- MIR519C: ExTRI2; PMID 20233879
- RET: ExTRI2 (1 up, 2 down); PMID 37484916, 33460759, 20818439, 22430387
- KCND2: ExTRI2 (1 up, 1 down); PMID 23703525, 23066017
- ACSM3: ExTRI2 (1 up, 1 down); PMID 35497935, 28390038
- CADM1: ExTRI2; PMID 31049956
- CYP2D6: ExTRI2; PMID 32171179
- CTSG: ExTRI2; PMID 37151875
- VPS33B: ExTRI2 (1 up, 3 down); PMID 33997178, 33788346, 31125123, 30944308
- EYA1: ExTRI2 (3 up, 2 down); PMID 24954506, 24752894
- WDR1: ExTRI2; PMID 31651553
- MAPK8 (mitogen-activated protein kinase 8): ExTRI2 (37 up, 45 down); PMID 18402055, 16046413, 10024514, 16141349, 9878764, 10744979, 34435890, 9128250 and 61 more
- MME: ExTRI2 (1 up, 1 down); PMID 34536520, 34836493
- ENKUR: ExTRI2 (0 up, 2 down); PMID 35414777, 35296779, 35114328
- RDH5: ExTRI2; PMID 37714463
- EIF2AK3: ExTRI2 (3 up, 4 down); PMID 33519361, 23922774, 27161320, 26130148, 21617941, 19082492, 28968593, 32928080 and 1 more
- ARL4C: ExTRI2 (4 up, 2 down); PMID 32057901, 30357833
- GRIA2: ExTRI2 (1 up, 1 down); PMID 31600563, 24155688
- TNFSF15 (TNF superfamily member 15): ExTRI2 (0 up, 2 down); PMID 28097093
- SEMA6C (semaphorin 6C): ExTRI2; PMID 30256425
- INPP5D: ExTRI2 (2 up, 2 down); PMID 32560319, 25961455, 30024617, 35834034
- CDC25C: ExTRI2 (1 up, 1 down); PMID 21714029, 21287681, 28341744, 15930307
- EBF1: ExTRI2; PMID 25789080
- CKM: ExTRI2 (1 up, 2 down); PMID 11861503, 23732671
- ABCC2: ExTRI2 (1 up, 3 down); PMID 15896333, 37733713, 27237619, 26500117, 26394120
- MAPT: ExTRI2 (5 up, 9 down); PMID 38171451, 29242853, 30471283, 27228974, 36804896, 14636947, 20670375, 29245902 and 7 more
- GSDMD: ExTRI2; PMID 36988259
- CALB1: ExTRI2; PMID 24523925
- TPH1: ExTRI2 (0 up, 2 down); PMID 30561038, 21508359
- UNC5B: ExTRI2; PMID 21460185
- MIR1264: ExTRI2; PMID 36359873
- FOXO4: ExTRI2 (4 up, 11 down); PMID 27966458, 27258970, 15688004, 28973411, 24983969, 36607602, 12931221, 16973122 and 13 more
- DOK5: ExTRI2; PMID 19800350
- CD209: ExTRI2; PMID 33110146
- SRC (SRC proto-oncogene, non-receptor tyrosine kinase): ExTRI2 (2 up, 2 down); PMID 25943101, 34627325, 37214397, 38200039, 35620404, 23338526, 28075016, 34472274 and 1 more
- CD9: ExTRI2 (1 up, 2 down); PMID 23988617, 27634913, 35941687
- TUSC7: ExTRI2; PMID 33724400
- PCBP1: ExTRI2; PMID 38171451
- CASP7: ExTRI2; PMID 26392551
- LAMB3: ExTRI2 (0 up, 2 down); PMID 35992840, 36072792, 32398865
- MIR7-3: ExTRI2; PMID 28901375
- ABCE1: ExTRI2; PMID 30455394
- KISS1: ExTRI2 (2 up, 1 down); PMID 20034543, 34620174
- MIR15B: ExTRI2; PMID 32418959
- CYCS: ExTRI2 (1 up, 4 down); PMID 30765600, 34655285, 18518905, 15039304, 23613836
- SHBG: ExTRI2 (2 up, 1 down); PMID 32652892, 34774699
- MYH11: ExTRI2 (1 up, 2 down); PMID 11443134, 16310342
- LYN: ExTRI2 (1 up, 2 down); PMID 31011187, 23583449, 27751872
- SRI: ExTRI2; PMID 30171603
- PCK1: ExTRI2 (6 up, 18 down); PMID 9765258, 11584365, 25736587, 21504969, 14633850, 37516222, 31066268, 24444370 and 17 more
- MAPK10: ExTRI2 (1 up, 1 down); PMID 30783448, 18773943
- SQLE: ExTRI2 (1 up, 1 down); PMID 35813482, 35767703
- MIR506: ExTRI2; PMID 27065335
- SERPINB5: ExTRI2 (0 up, 3 down); PMID 31861435, 26207671
- PLA2G2A: ExTRI2; PMID 28765552
- ATG3: ExTRI2 (0 up, 2 down); PMID 30310136, 29966607
- RASGRF1 (Ras protein specific guanine nucleotide releasing factor 1): ExTRI2 (0 up, 2 down); PMID 15684429, 15649357
- C1RL: ExTRI2; PMID 32055277
- TULP3: ExTRI2; PMID 35344762
- CASP12: ExTRI2; PMID 31907023
- PAX5: ExTRI2; PMID 22267219
- DDB1: ExTRI2 (0 up, 2 down); PMID 18524825
- GYS1: ExTRI2; PMID 36669277
- GLUD1: ExTRI2; PMID 19826036
- TAL1: ExTRI2; PMID 15930267, 19406989, 35354248
- MIR33A: ExTRI2; PMID 24100264, 30845380
- CEBPE: ExTRI2; PMID 33437364
- ATR: ExTRI2; PMID 19477925
- STXBP5 (syntaxin binding protein 5): ExTRI2 (0 up, 2 down); PMID 30450569
- FOXP4: ExTRI2; PMID 35642665
- ARHGDIB: ExTRI2 (2 up, 2 down); PMID 21518140, 28666462
- PIK3C3: ExTRI2; PMID 31926553, 37817209
- EPB42: ExTRI2 (1 up, 1 down); PMID 15930267, 26747779
- THEM4: ExTRI2; PMID 34249416, 24619416
- MIR34A: ExTRI2 (3 up, 2 down); PMID 27644439, 29487526, 29230885, 27073535, 34103964
- HIPK2: ExTRI2; PMID 32641685, 34213736
- SOCS1: ExTRI2 (2 up, 2 down); PMID 31882519, 29218605, 20067833, 21806946
- HAND2: ExTRI2 (0 up, 3 down); PMID 15291810, 32975291
- CENPU: ExTRI2; PMID 30849291
- GLIS3: ExTRI2; PMID 36585857
- GATA6: ExTRI2; PMID 25127677
- EDIL3: ExTRI2; PMID 32603314, 31980574
- PIN1: ExTRI2; PMID 37300758
- TRAF3IP2: ExTRI2; PMID 24561578
- PREP: ExTRI2 (0 up, 2 down); PMID 35464773
